Pathway figure: Schematic depicting the complex IV assembly pathway showing known mitochondrial disease genes in red, mtDNA-encoded proteins underlined and assembly factors in italics
Paper: Blackout in the powerhouse: clinical phenotypes associated with defects in the assembly of OXPHOS complexes and the mitoribosome. Daniella H. Hock, et al. Biochem J. 2020 Nov 13;477(21):4085-4132. PMC7657662, F5
Text mining of the figure suggests these Homo sapiens genes: COX17, COA6, COX16, SCO2, COX7C, COX8A, COX10, COX11, COX19, COX15, HIGD2A, COX5A, COX5B, MT-CO1, MT-CO2, COX7B, MT-CO3, TACO1, COA1, COA3, CMC1, COX20, HIGD1A, COX14, COX18, SURF1, COX6C, COXFA4, PET100, PET117, TMEM177

Caption: Complex IV assembly is driven by the coalescence of three distinct modules named after the mtDNA-encoded subunits they contain, COX1, COX2 and COX3. COX1 receives heme and copper (Cu) cofactors and joins COX4 and COX5A to form the COX1 module. COX2 receives copper and is assembled with COX5B, COX6C, COX7B, COX7C and COX8A to form the COX2 module. COX1 and COX2 module are integrated prior to addition of the COX3 module, which is composed of COX6A, COX6B and COX7A. NDUFA4 is the last subunit to be added to form the mature complex IV. IMM, inner mitochondrial membrane; Matrix, mitochondrial matrix.
